lrp2a (ZFIN:ZDB-GENE-050119-2)
GO-CAM causal activity model. Organism: Danio rerio.

Annotated activities:
- lrp2a acts causally upstream of or within receptor-mediated endocytosis [mutant phenotype: PMID 21455927]
- lrp2a acts causally upstream of or within renal absorption [mutant phenotype: PMID 21455927]